The Fst Toxin (Fst) Family (TC 1.C.64)

Transporter Classification Database family. Class 1: Channels/Pores; subclass 1.C: Pore-Forming Toxins (Proteins and Peptides).

The Fst toxin is a 33 amino acid peptide toxin encoded by a stable RNAI message of the partition (par) toxin-antitoxin stability determinant of the Enterococcus faecalis conjugative plasmid, pAD1 (Weaver et al., 2003). It shows no significant sequence similarity to other proteins in the NCBI database (4/03). Intracellular production of Fst inhibits macromolecular synthesis, inhibits cell growth, and renders the cell permeable to the DNA stain, Sytox Green, which cannot normally pass through the membrane. Fst increased the number of cells stained at least 10-fold, but did not allow nutrient efflux. It may allow selective pore formation. It functions synergistically with nisin, a lantibiotic pore former (see TC #1.C.30.1.1). Mutants resistant to Fst have altered membrane composition (Weaver et al., 2003).